FYV8 (SGD:S000003428)
Organism: Saccharomyces cerevisiae S288C
Type: Gene Ontology causal activity model

Annotated activities:
- FYV8 has no recorded biological process [no data found: GO_REF:0000015]
- FYV8 has no recorded molecular function [no data found: GO_REF:0000015]
Other statements:
- FYV8 (located in cytoplasm) [high throughput direct assay: PMID 11914276]